# 4-hydroxyphenylacetaldehyde synthase
KEGG ortholog K22327
Symbol: TYRDC-2
EC: 4.1.1.108

Reactions catalysed:
- L-Tyrosine + Oxygen + H2O <=> 4-Hydroxyphenylacetaldehyde + CO2 + Ammonia + Hydrogen peroxide (R11917)

Pathways:
- Tyrosine metabolism (map00350)
- Isoquinoline alkaloid biosynthesis (map00950)
- Metabolic pathways (map01100)
- Biosynthesis of secondary metabolites (map01110)

Functional classification:
- Enzymes > 4. Lyases > 4.1  Carbon-carbon lyases > 4.1.1  Carboxy-lyases > 4.1.1.108  4-hydroxyphenylacetaldehyde synthase

References:
- Torrens-Spence MP et al. Biochemical evaluation of a parsley tyrosine decarboxylase results in a novel 4-hydroxyphenylacetaldehyde synthase enzyme. Biochem Biophys Res Commun 418:211-6 (2012) doi:10.1016/j.bbrc.2011.12.124
